Cytokine/long noncoding RNA (lncRNA) interplay in controlling immune cell development and function
Cytokines and Long Noncoding RNAs. Susan Carpenter, et al. Cold Spring Harb Perspect Biol. 2018 Jun;10(6):a028589. PMC5983188, F1

Cytokine/long noncoding RNA (lncRNA) interplay in controlling immune cell development and function. This figure shows lncRNAs that are controlling cytokine production and cytokines controlling lncRNA expression. (A) Interferon (IFN)/lncRNA regulatory loop, (B) lncRNAs induced by Toll-like receptor (TLR) signaling pathway to control cytokine production, and (C) those lncRNAs critical for immune cell development. TNF, Tumor necrosis factor; ISG, interferon-stimulated gene; IL, interleukin; NeST, nettoie Salmonella pas Theiler’s; NRAV, negative regulator of antiviral response; THRIL, TNF-α and heterogeneous nuclear ribonucleoprotein L (hnRNPL)-related immunoregulatory lincRNA; PACER, p50-associated COX-2 extragenic RNA; NRON, noncoding repressor or nuclear factor of activated T (NFAT) cells; IRG, interferon regulated gene; Th, T helper cell; LCR, locus control region; EPS, erythroid prosurvival; HSC, hematopoietic stem cells; Xist, X-inactive specific transcript; alnc, artificial long noncoding; DC, dendritic cell; MC, monocyte.

Possible Homo sapiens genes, matched automatically to the figure's text: TNF, BST2, CCL5, CXCL8, NRAV, THRIL, PTGS2, NRON, 106128901, RMRP, H19, XIST
